MNXR207008: reaction in the MetaNetX namespace

Reaction: D-glucuronate (MNXM1105765) + tolcapone (MNXM87394) = Tolcapone 3-Beta-D-Glucuronide (MNXM1560779) + H(+) (MNXM1) + H2O (WATER)
Mass and charge balanced.
Compounds:
- D-glucuronate (MNXM1105765; chebi:58720), C6H9O7, charge -1, SMILES O=C([O-])[C@H]1OC(O)[C@H](O)[C@@H](O)[C@@H]1O
- tolcapone (MNXM87394; chebi:63630), C14H11NO5, charge 0, SMILES CC1=CC=C(C(=O)C2=CC(O)=C(O)C([N+](=O)[O-])=C2)C=C1
- Tolcapone 3-Beta-D-Glucuronide (MNXM1560779; vmhM:tolcp_glc), C20H17NO11, charge -2, SMILES CC1=CC=C(C(=O)C2=CC([N+](=O)[O-])=C([O-])C(O[C@@H]3OC(C(=O)[O-])[C@@H](O)[C@H](O)[C@@H]3O)=C2)C=C1
- H(+) (MNXM1; mnx:PROTON), H, charge 1, SMILES [H+]
- H2O (WATER; mnx:WATER), H2O, charge 0, SMILES [H]O[H]

The same reaction in each source database:
- VMH TOLCP_GLC_GLCAASE: Water + Tolcapone 3-Beta-D-Glucuronide => D-glucuronate + Tolcapone 
- VMH TOLCP_GLC_GLCAASEe: Water + Tolcapone 3-Beta-D-Glucuronide => D-glucuronate + Tolcapone 
- VMH TOLCP_GLC_GLCAASEepp: Water + Tolcapone 3-Beta-D-Glucuronide => D-glucuronate + Tolcapone
